PLSCR4 (phospholipid scramblase 4)
Signalling relations curated in SPIKE. Organism: Homo sapiens.

- Interacts with: TRIP13 (IP) [PMID 16189514]; TNFRSF1B [PMID 14743216]; KRTAP4-12 (IP) [PMID 16189514, 16713569]; ALG2 [PMID 18256029]; EIF2AK3 (IP) [PMID 11907036]; YWHAZ [PMID 15161933]; EFEMP2 (IP) [PMID 16189514, 16713569]; PLSCR1 (IP) [PMID 16189514, 16713569]